Curated chemical-gene interactions, Comparative Toxicogenomics Database
Organism: Rattus rattus

Interactions in context:
- GSTA3 protein affects the metabolism of the compound (PMID 11684093)
- GSTM1 protein affects the metabolism of the compound (PMID 11684093)
- GSTM2 protein affects the metabolism of the compound (PMID 11684093)
- GSTM3 protein affects the metabolism of the compound (PMID 11684093)
- GSTM5 protein affects the metabolism of the compound (PMID 11684093)
- GSTP1 protein affects the metabolism of the compound (PMID 11684093)

Compound: cumene hydroperoxide (MeSH C007164)
